# Rack1 (receptor for activated C kinase 1)

Organism: Mus musculus
Source: PhosphoSitePlus regulatory sites

Modified sites with a known effect (1):
- S110 phosphorylation: GHTKDVLsVAFSSDN | domain WD40 | function: protein degradation; molecular association, regulation; ubiquitination | protein binding: UBE2T (induced) | PMID 35265209

Protein type: Adaptor/scaffold; G protein; G protein, heterotrimeric; G protein, heterotrimeric beta; Motility/polarity/chemotaxis; Nuclear receptor co-regulator
UniProt: P68040
